decline, neural progenitor cells leads to Increase risk, microcephaly
Key event relationship 3108, AOP-Wiki
Upstream event: decline, neural progenitor cells
Downstream event: Increase risk, microcephaly

Part of:
- Ionizing radiation-induced DNA damage leads to microcephaly via apoptosis and premature cell differentiation (AOP 441)